NDUFAF1
Organism: Homo sapiens
Identifier: Q9Y375
Protein name: Complex I intermediate-associated protein 30, mitochondrial

Regulation collected from pathway and interaction resources:
Binding partners, no direction known: ECSIT [HINT, InnateDB; PMID 24344204, 33961781, 17344420]; MAGEA11 [HPRD, SPIKE; PMID 16189514]; PPP2R1A [HINT, InnateDB; PMID 28330616, 33961781, 17344420]

Intercellular roles and location: intracellular